Pathway figure: Lysine Lactylation modulates Metabolic Pathways in Prokaryotes
Paper: Recent advances of lysine lactylation in prokaryotes and eukaryotes. Wenjuan Zhao, et al. Front Mol Biosci. 2024;11(NA). PMC11754067, F3

Caption: Lysine Lactylation modulates Metabolic Pathways in Prokaryotes. This schematic illustrates our current understanding of how metabolic pathways in prokaryotes are interconnected and directly regulated by lactylated enzymes within glycolysis, the tricarboxylic acid (TCA) cycle, nucleotide synthesis, and fatty acid biosynthesis networks. YiaC functions as a writer to catalyze the addition of KL-la, while CobB serves as an eraser to remove this lysine lactylation. The proteins in cycles represent the substrates for CobB or YiaC identified by proteomics. The pink cycles represent the substrates validated by experiment. Notably, YiaC was shown to enhance the lysine lactylation of GltA and PncB. CobB shows clear lysine lactylation eraser activity of PykF, GpmA, and Mdh. The removal of lactylation by CobB enhanced the enzymatic activity of PykF, thereby promoting glycolysis and bacterial growth (Dong et al., 2022). Designed and created by Wenjuan Zhao and Jiayi Xin
